# zinc finger protein 292
KEGG ortholog K26728
Symbol: ZNF292

Diseases
- Autosomal dominant intellectual developmental disorder (H00773)

Functional classification
- KEGG Orthology (KO) > Brite Hierarchies > Protein families: genetic information processing > Transcription factors
- Transcription factors > Eukaryotic type > Zinc finger > Cys2His2 others

Genes in model organisms
- Homo sapiens (human): ZNF292
- Mus musculus (house mouse): Zfp292
- Rattus norvegicus (rat): Zfp292
- Danio rerio (zebrafish): znf292a, znf292b

References
- VanderHeyden TC et al. Mouse growth hormone transcription factor Zn-16: unique bipartite structure containing tandemly repeated zinc finger domains not reported in rat Zn-15. Mol Cell Endocrinol 159:89-98 (2000) doi:10.1016/s0303-7207(99)00200-2
